Kinetic measurements of one enzymatic reaction
Homo sapiens: prostaglandin-endoperoxide synthase (EC 1.14.99.1), PTGS2 (P35354). Source: Identification of Tyr504 as an alternative tyrosyl radical site in human prostaglandin H synthase-2 (PMID 14769032).
  forward direction; rate law Michaelis-Menten; recombinant; pH 8.5, 22 °C; Km(5-Hydroperoxypent-1-enylbenzene) 0.000138 ± 4.2e-05 M, concentration(Guaiacol) 0.01 M, concentration(5-Hydroperoxypent-1-enylbenzene) 2e-06 to 0.00015 M
  forward direction

Reaction: Guaiacol + 5-Hydroperoxypent-1-enylbenzene <-> Reduced 5-hydroperoxypent-1-enylbenzene + Oxidized guaiacol (SABIO-RK)